A compound

Properties:
  Formula: C17H19NO3
  Exact mass: 285.1365
  Mol weight: 285.34

Reactions:
  S-Adenosyl-L-methionine + this compound <=> S-Adenosyl-L-homocysteine + (S)-N-Methylcoclaurine + H+ (R04692, EC 2.1.1.115, 2.1.1.140)
  S-Adenosyl-L-methionine + (S)-Norcoclaurine <=> S-Adenosyl-L-homocysteine + this compound (R05123, EC 2.1.1.128)
  this compound + (R)-N-Methylcoclaurine + [Reduced NADPH---hemoprotein reductase] + Oxygen <=> 2'-Norberbamunine + [Oxidized NADPH---hemoprotein reductase] + 2 H2O (R05210, EC 1.14.19.66)
  this compound <=> (S)-6-O-Methylnorlaudanosoline (R08456)

Pathways:
  Isoquinoline alkaloid biosynthesis (map00950)
  Biosynthesis of alkaloids derived from shikimate pathway (map01063)
  Metabolic pathways (map01100)
  Biosynthesis of secondary metabolites (map01110)

Modules:
  Reticuline biosynthesis, dopamine + 4HPAA => (S)-reticuline (M00943)

Classification:
  Phytochemical compounds > Alkaloids > Alkaloids derived from tyrosine > Isoquinoline alkaloids

This compound is (S)-Coclaurine.
KEGG compound C06161
Also called: Coclaurine; (S)-1,2,3,4-Tetrahydro-1-[(4-hydroxyphenyl)methyl]-6-methoxy-7-isoquinolinol; 1-(p-Hydroxybenzyl)-6-methoxy-7-hydroxy-1,2,3,4-tetrahydroisoquinoline

Cross-references:
  CAS: 486-39-5
  PubChem: 8417
  ChEBI: 15950
  KNApSAcK: C00025812
  NIKKAJI: J6.009G
